MNXR136749: reaction in the MetaNetX namespace

Reaction: gossypol (MNXM1108525) = (1S,8aR)-delta-cadinene (MNXM2744)
Not balanced or not checked.

The same reaction in each source database:
- ModelSEED rxn11882: (+)-delta-Cadinene = Gossypol
